Caption: Hierarchical regulation of carotenoid metabolism. Carotenoid metabolism is regulated by many signals including environmental cues, developmental program, and phytohormone signaling along with retrograde signaling. These signals converge at the level of transcription factors to regulate carotenogenic gene expression. In addition, allelic variation, mutations, and feedback and forward regulation affect the transcription of pathway genes or the activities of key enzymes. Epigenetic regulation also controls carotenogenic gene expression. Differential splicing provides a post-transcriptional regulation of key carotenogenic genes. Post-translational regulation plays a critical role in the control of metabolic pathway activity and fine-tune carotenoid production through mechanisms including protein-protein interaction, enzyme complex formation, metabolic channeling, and potential protein modification
Paper: Plant carotenoids: recent advances and future perspectives. Tianhu Sun, et al. Mol Hortic. 2022;2:3. PMC10515021, F2
Pathway figure: Plant carotenoids: recent advances and future perspectives
